RHEA:56352: 4-hydroxybenzoate + bromide + NADPH + O2 + 2 H(+) = 3-bromo-4-hydroxybenzoate + NADP(+) + 2 H2O

Left side:
- 4-hydroxybenzoate: CHEBI:17879; formula C7H5O3, charge -1; SMILES O=C([O-])c1ccc(O)cc1
- bromide: CHEBI:15858; formula Br, charge -1; SMILES [Br-]
- NADPH [NADPH(4−)]: CHEBI:57783; formula C21H26N7O17P3, charge -4; SMILES NC(=O)C1=CN([C@@H]2O[C@H](COP(=O)([O-])OP(=O)([O-])OC[C@H]3O[C@@H](n4cnc5c(N)ncnc54)[C@H](OP(=O)([O-])[O-])[C@@H]3O)[C@@H](O)[C@H]2O)C=CC1
- O2 [dioxygen]: CHEBI:15379; formula O2, charge 0; SMILES O=O
- 2 x H(+) [hydron]: CHEBI:15378; formula H, charge 1; SMILES [H+]
Right side:
- 3-bromo-4-hydroxybenzoate: CHEBI:140203; formula C7H4BrO3, charge -1; SMILES O=C([O-])c1ccc(O)c(Br)c1
- NADP(+) [NADP(3−)]: CHEBI:58349; formula C21H25N7O17P3, charge -3; SMILES NC(=O)c1ccc[n+]([C@@H]2O[C@H](COP(=O)([O-])OP(=O)([O-])OC[C@H]3O[C@@H](n4cnc5c(N)ncnc54)[C@H](OP(=O)([O-])[O-])[C@@H]3O)[C@@H](O)[C@H]2O)c1
- 2 x H2O [water]: CHEBI:15377; formula H2O, charge 0; SMILES O
Reaction SMILES (left to right): [Br-].O=C([O-])C1=CC=C(O)C=C1.NC(=O)C1=CN([C@@H]2O[C@H](COP(=O)([O-])OP(=O)([O-])OC[C@H]3O[C@@H](N4C=NC5=C4N=CN=C5N)[C@H](OP(=O)([O-])[O-])[C@@H]3O)[C@@H](O)[C@H]2O)C=CC1.O=O.[H+].[H+]>>O=C([O-])C1=CC(Br)=C(O)C=C1.NC(=O)C1=CC=C[N+]([C@@H]2O[C@H](COP(=O)([O-])OP(=O)([O-])OC[C@H]3O[C@@H](N4C=NC5=C4N=CN=C5N)[C@H](OP(=O)([O-])[O-])[C@@H]3O)[C@@H](O)[C@H]2O)=C1.[H]O[H].[H]O[H]
Status: approved, chemically balanced.
Cross-references: MetaCyc RXN-19061; KEGG R12015
Comment: RHEA:56352 part-of RHEA:56348

Enzymes curated in Swiss-Prot (2 proteins, 2 organisms):
- Marinomonas mediterranea (strain ATCC 700492 / JCM 21426 / NBRC 103028 / MMB-1): bmp5, 4-hydroxybenzoate brominase (decarboxylating) (F2K079; physiological direction left-to-right; experimental; PMID:25061970)
- Pseudoalteromonas luteoviolacea (strain 2ta16): bmp5, 4-hydroxybenzoate brominase (decarboxylating) (V4HM83; physiological direction left-to-right; experimental; PMID:24974229)

Literature: PMID:24974229, PMID:25061970
